SMN complex 4

Organism: Homo sapiens

Subunits:
Probable ATP-dependent RNA helicase DDX20 (DDX20, UniProt Q9UHI6), EC 3.6.4.13. The SMN complex plays an essential role in spliceosomal snRNP assembly in the cytoplasm and is required for pre-mRNA splicing in the nucleus. It may also play a role in the metabolism of snoRNPs.
Gem-associated protein 4 (GEMIN4, UniProt P57678). The SMN complex plays a catalyst role in the assembly of small nuclear ribonucleoproteins (snRNPs), the building blocks of the spliceosome. Thereby, plays an important role in the splicing of cellular pre-mRNAs. Most spliceosomal snRNPs contain a common set of Sm proteins SNRPB, SNRPD1, SNRPD2, SNRPD3, SNRPE, SNRPF and SNRPG that assemble in a heptameric protein ring on the Sm site of the small nuclear RNA to form the core snRNP. In the cytosol, the Sm proteins SNRPD1, SNRPD2, SNRPE, SNRPF and SNRPG are trapped in an inactive 6S pICln-Sm complex by the chaperone CLNS1A that controls the assembly of the core snRNP. Dissociation by the SMN complex of CLNS1A from the trapped Sm proteins and their transfer to an SMN-Sm complex triggers the assembly of core snRNPs and their transport to the nucleus.
Gem-associated protein 5 (GEMIN5, UniProt Q8TEQ6). The SMN complex plays a catalyst role in the assembly of small nuclear ribonucleoproteins (snRNPs), the building blocks of the spliceosome. Thereby, plays an important role in the splicing of cellular pre-mRNAs. Most spliceosomal snRNPs contain a common set of Sm proteins SNRPB, SNRPD1, SNRPD2, SNRPD3, SNRPE, SNRPF and SNRPG that assemble in a heptameric protein ring on the Sm site of the small nuclear RNA to form the core snRNP. In the cytosol, the Sm proteins SNRPD1, SNRPD2, SNRPE, SNRPF and SNRPG are trapped in an inactive 6S pICln-Sm complex by the chaperone CLNS1A that controls the assembly of the core snRNP. Dissociation by the SMN complex of CLNS1A from the trapped Sm proteins and their transfer to an SMN-Sm complex triggers the assembly of core snRNPs and their transport to the nucleus. GEMIN5 acts as the snRNA-binding protein of the SMN complex.
Gem-associated protein 6 (GEMIN6, UniProt Q8WXD5). The SMN complex plays a catalyst role in the assembly of small nuclear ribonucleoproteins (snRNPs), the building blocks of the spliceosome. Thereby, plays an important role in the splicing of cellular pre-mRNAs. Most spliceosomal snRNPs contain a common set of Sm proteins SNRPB, SNRPD1, SNRPD2, SNRPD3, SNRPE, SNRPF and SNRPG that assemble in a heptameric protein ring on the Sm site of the small nuclear RNA to form the core snRNP. In the cytosol, the Sm proteins SNRPD1, SNRPD2, SNRPE, SNRPF and SNRPG are trapped in an inactive 6S pICln-Sm complex by the chaperone CLNS1A that controls the assembly of the core snRNP. Dissociation by the SMN complex of CLNS1A from the trapped Sm proteins and their transfer to an SMN-Sm complex triggers the assembly of core snRNPs and their transport to the nucleus.
Gem-associated protein 7 (GEMIN7, UniProt Q9H840). The SMN complex plays a catalyst role in the assembly of small nuclear ribonucleoproteins (snRNPs), the building blocks of the spliceosome. Thereby, plays an important role in the splicing of cellular pre-mRNAs. Most spliceosomal snRNPs contain a common set of Sm proteins SNRPB, SNRPD1, SNRPD2, SNRPD3, SNRPE, SNRPF and SNRPG that assemble in a heptameric protein ring on the Sm site of the small nuclear RNA to form the core snRNP. In the cytosol, the Sm proteins SNRPD1, SNRPD2, SNRPE, SNRPF and SNRPG are trapped in an inactive 6S pICln-Sm complex by the chaperone CLNS1A that controls the assembly of the core snRNP. Dissociation by the SMN complex of CLNS1A from the trapped Sm proteins and their transfer to an SMN-Sm complex triggers the assembly of core snRNPs and their transport to the nucleus.
Gem-associated protein 2 (GEMIN2, UniProt O14893). The SMN complex plays a catalyst role in the assembly of small nuclear ribonucleoproteins (snRNPs), the building blocks of the spliceosome. Thereby, plays an important role in the splicing of cellular pre-mRNAs. Most spliceosomal snRNPs contain a common set of Sm proteins SNRPB, SNRPD1, SNRPD2, SNRPD3, SNRPE, SNRPF and SNRPG that assemble in a heptameric protein ring on the Sm site of the small nuclear RNA to form the core snRNP. In the cytosol, the Sm proteins SNRPD1, SNRPD2, SNRPE, SNRPF and SNRPG are trapped in an inactive 6S pICln-Sm complex by the chaperone CLNS1A that controls the assembly of the core snRNP. Dissociation by the SMN complex of CLNS1A from the trapped Sm proteins and their transfer to an SMN-Sm complex triggers the assembly of core snRNPs and their transport to the nucleus.
Survival motor neuron protein (SMN1, UniProt Q16637). The SMN complex plays a catalyst role in the assembly of small nuclear ribonucleoproteins (snRNPs), the building blocks of the spliceosome. Thereby, plays an important role in the splicing of cellular pre-mRNAs. Most spliceosomal snRNPs contain a common set of Sm proteins SNRPB, SNRPD1, SNRPD2, SNRPD3, SNRPE, SNRPF and SNRPG that assemble in a heptameric protein ring on the Sm site of the small nuclear RNA to form the core snRNP. In the cytosol, the Sm proteins SNRPD1, SNRPD2, SNRPE, SNRPF and SNRPG are trapped in an inactive 6S pICln-Sm complex by the chaperone CLNS1A that controls the assembly of the core snRNP. Dissociation by the SMN complex of CLNS1A from the trapped Sm proteins and their transfer to an SMN-Sm complex triggers the assembly of core snRNPs and their transport to the nucleus. Ensures the correct splicing of U12 intron-containing genes that may be important for normal motor and proprioceptive neurons development. May also play a role in the metabolism of small nucleolar ribonucleoprotein (snoRNPs).
U1 small nuclear ribonucleoprotein A (SNRPA, UniProt P09012). Component of the spliceosomal U1 snRNP, which is essential for recognition of the pre-mRNA 5' splice-site and the subsequent assembly of the spliceosome. U1 snRNP is the first snRNP to interact with pre-mRNA. This interaction is required for the subsequent binding of U2 snRNP and the U4/U6/U5 tri-snRNP. SNRPA binds stem loop II of U1 snRNA. In a snRNP-free form (SF-A) may be involved in coupled pre-mRNA splicing and polyadenylation process. May bind preferentially to the 5'-UGCAC-3' motif on RNAs.
Small nuclear ribonucleoprotein-associated proteins B and B' (SNRPB, UniProt P14678). Core component of the spliceosomal U1, U2, U4 and U5 small nuclear ribonucleoproteins (snRNPs), the building blocks of the spliceosome. Thereby, plays an important role in the splicing of cellular pre-mRNAs. Most spliceosomal snRNPs contain a common set of Sm proteins SNRPB, SNRPD1, SNRPD2, SNRPD3, SNRPE, SNRPF and SNRPG that assemble in an heptameric protein ring on the Sm site of the small nuclear RNA to form the core snRNP. As part of the U7 snRNP it is involved in histone 3'-end processing.
Serine-threonine kinase receptor-associated protein (STRAP, UniProt Q9Y3F4). The SMN complex plays a catalyst role in the assembly of small nuclear ribonucleoproteins (snRNPs), the building blocks of the spliceosome. Thereby, plays an important role in the splicing of cellular pre-mRNAs. Most spliceosomal snRNPs contain a common set of Sm proteins SNRPB, SNRPD1, SNRPD2, SNRPD3, SNRPE, SNRPF and SNRPG that assemble in a heptameric protein ring on the Sm site of the small nuclear RNA to form the core snRNP. In the cytosol, the Sm proteins SNRPD1, SNRPD2, SNRPE, SNRPF and SNRPG are trapped in an inactive 6S pICln-Sm complex by the chaperone CLNS1A that controls the assembly of the core snRNP. Dissociation by the SMN complex of CLNS1A from the trapped Sm proteins and their transfer to an SMN-Sm complex triggers the assembly of core snRNPs and their transport to the nucleus. STRAP plays a role in the cellular distribution of the SMN complex. Negatively regulates TGF-beta signaling but positively regulates the PDPK1 kinase activity by enhancing its autophosphorylation and by significantly reducing the association of PDPK1 with 14-3-3 protein.